EC 2.1.1.21: methylamine-glutamate N-methyltransferase (BRENDA)
Reaction: methylamine + L-glutamate = NH3 + N-Methyl-L-glutamate
Class: Transferases > Transferring one-carbon groups > Methyltransferases
Synonyms: methylamine-glutamate methyltransferase, N-methylglutamate synthase, N-methylglutamate synthetase, NMGS
BRENDA pathways: methane metabolism
KEGG pathways: Methane metabolism; Microbial metabolism in diverse environments
MetaCyc pathways: methylamine degradation II

Shaw, W.V.; Tsai, L.; Stadtman, E.R. The enzymatic synthesis of N-methylglutamic acid (1966), J. Biol. Chem., 241, 935-945.
Organisms: Pseudomonas sp., Pseudomonas sp. AM1(2006)
Protein: no activity when grown without methylamine in growth medium [Pseudomonas sp., Pseudomonas sp. AM1(2006)]
Natural substrates and products: methylamine + L-glutamate <=> NH3 + N-methyl-L-glutamate (involved in one carbon metabolism) [Pseudomonas sp., Pseudomonas sp. AM1(2006)]
Substrates and products: methylamine + L-glutamate <=> NH3 + N-methyl-L-glutamate [Pseudomonas sp., Pseudomonas sp. AM1(2006)]; methylamine + L-glutamate-gamma-methylester <=> NH3 + N-methyl-L-glutamate-gamma-methyl ester [Pseudomonas sp., Pseudomonas sp. AM1(2006)]; methylamine + L-glutamine <=> ? [Pseudomonas sp., Pseudomonas sp. AM1(2006)]
Inhibitors (-): ammonia (competitive with respect to methylamine) [Pseudomonas sp.]; arsenite [Pseudomonas sp.]; hydroxylamine (reversible) [Pseudomonas sp.]; iodoacetate [Pseudomonas sp.]; N-ethylmaleimide [Pseudomonas sp.]; p-chloromercuribenzoate [Pseudomonas sp.]
Ki: 49 mM for ammonia [Pseudomonas sp.]
pH optimum: 8.3 [Pseudomonas sp.]
pH range: 7-9 [Pseudomonas sp.]

Pollock, R.J.; Hersh, L.B. N-Methylglutamate synthetase. The use of flavin mononucleotide in oxidative catalysis (1973), J. Biol. Chem., 248, 6724-6733.
Organisms: Pseudomonas sp.
Protein: strain ATCC 23819
Natural substrates and products: methylamine + L-glutamate <=> NH3 + N-methyl-L-glutamate
Substrates and products: methylamine + L-glutamate <=> NH3 + N-methyl-L-glutamate (Ping Pong Bi Bi kinetic pattern, glutaryl enzyme intermediate, no inversion during reaction)
Cofactors: FMN
Inhibitors (-): ammonia (competitive with respect to methylamine); N-methylglutamate (weak product inhibition)

Schuman Jorns, M.; Hersh, L.B. N-Methylglutamate synthetase. Substrate-flavin hydrogen transfer reactions probed with deazaflavin mononucleotide (1975), J. Biol. Chem., 250, 3620-3628.
Organisms: Pseudomonas sp., Pseudomonas sp. AM1(2006)
Natural substrates and products: methylamine + L-glutamate <=> NH3 + N-methyl-L-glutamate [Pseudomonas sp., Pseudomonas sp. AM1(2006)]
Substrates and products: methylamine + L-glutamate <=> NH3 + N-methyl-L-glutamate (no activity with D-glutamate) [Pseudomonas sp., Pseudomonas sp. AM1(2006)]
Cofactors: 5-deazaFMN (1% of activity compared to FMN reconstituted enzyme) [Pseudomonas sp.]; FMN [Pseudomonas sp.]
kcat: 0.00283 s-1 for L-glutamate (5-deazaFMN reconstituted enzyme) [Pseudomonas sp.]; 0.347 s-1 for L-glutamate (FMN reconstituted enzyme) [Pseudomonas sp.]
Specific activity: 3.8 µmol/min/mg (5-deazaFMN reconstituted enzyme) [Pseudomonas sp.]; 79.4 µmol/min/mg (FMN reconstituted enzyme) [Pseudomonas sp.]; 115 µmol/min/mg (native enzyme) [Pseudomonas sp.]

Hersh, L.B. N-Methyl-L-glutamate synthase (1985), Methods Enzymol., 113, 36-42.
Organisms: Pseudomonas sp.
Natural substrates and products: methylamine + L-glutamate <=> NH3 + N-methyl-L-glutamate (involved in one carbon metabolism)
Substrates and products: butylamine + L-glutamate -> NH3 + N-butyl-L-glutamate (at 5% the rate of the reaction with methylamine); ethanolamine + L-glutamate -> ? (at 18% the rate of the reaction with methylamine); ethylamine + L-glutamate -> NH3 + N-ethyl-L-glutamate (at 16% the rate of reaction with methylamine); methylamine + L-glutamate <=> NH3 + N-methyl-L-glutamate; N-methyl-L-glutamate + ammonia -> ? (at 54% the rate of the reaction with cysteamine); N-methyl-L-glutamate + butylamine -> ? (at 7% the rate of the reaction with ammonia); N-methyl-L-glutamate + ethanolamine -> ? (at 27% the rate of the reaction with ammonia); N-methyl-L-glutamate + ethylamine -> ? (at 32% the rate of the reaction with ammonia); N-methyl-L-glutamate + methylamine -> ? (at 70% the rate of the reaction with ammonia); N-methyl-L-glutamate + propylamine -> ? (at 18% the rate of the reaction with ammonia); propylamine + L-glutamate -> NH3 + N-propyl-L-glutamate (at 8% the rate of the reaction with methylamine)
Cofactors: FMN
Specific activity: 0.138 µmol/min/mg (purified enzyme)
Subunits: multimer (SDS-PAGE, density gradient centrifugation)
Molecular weight: 30000-35000 Da (SDS-PAGE); 350000-390000 Da (density gradient centrifugation)
pH optimum: 9

Bornemann, S. Flavoenzymes that catalyse reactions with no net redox change (2002), Nat. Prod. Rep., 19, 761-772.
Organisms: Pseudomonas sp.
Natural substrates and products: methylamine + L-glutamate <=> NH3 + N-methyl-L-glutamate
Substrates and products: methylamine + L-glutamate <=> NH3 + N-methyl-L-glutamate (Ping Pong Bi Bi kinetic pattern, glutaryl enzyme intermediate, no inversion during reaction)
Cofactors: 5-deazaFMN (1% of activity compared to FMN reconstituted enzyme); FMN

Latypova, E.; Yang, S.; Wang, Y.S.; Wang, T.; Chavkin, T.A.; Hackett, M.; Schaefer, H.; Kalyuzhnaya, M.G. Genetics of the glutamate-mediated methylamine utilization pathway in the facultative methylotrophic beta-proteobacterium Methyloversatilis universalis FAM5 (2010), Mol. Microbiol., 75, 426-439.
Organisms: Methyloversatilis universalis, Methyloversatilis universalis FAM5
Protein: FAM5 [Methyloversatilis universalis, Methyloversatilis universalis FAM5]
Natural substrates and products: methylamine + L-glutamate -> NH3 + N-methyl-L-glutamate [Methyloversatilis universalis, Methyloversatilis universalis FAM5]
Specific activity: 0.0113 µmol/min/mg (mutant strain NMGP5, protein extract from cells grown on methanol and induced with methylamine) [Methyloversatilis universalis]; 0.0118 µmol/min/mg (mutant strain NMGP4, protein extract from cells grown on methanol and induced with methylamine) [Methyloversatilis universalis]; 0.0223 µmol/min/mg (wild-type strain, protein extract from cells grown on methanol) [Methyloversatilis universalis]; 0.0557 µmol/min/mg (mutant strain NMGP3, protein extract from cells grown on methanol and induced with methylamine) [Methyloversatilis universalis]; 0.0705 µmol/min/mg (wild-type strain, protein extract from cells grown on methanol and induced with methylamine) [Methyloversatilis universalis]; 0.1113 µmol/min/mg (wild-type strain, protein extract from cells grown on methylamine) [Methyloversatilis universalis]
Purification: cell extracts are prepared [Methyloversatilis universalis]
Names used: N-methylglutamate synthase [Methyloversatilis universalis]; N-methylglutamate synthetase [Methyloversatilis universalis]; NMGS [Methyloversatilis universalis]